A KEGG ortholog group

[Functional classification]
KEGG Orthology (KO) > Brite Hierarchies > Protein families: genetic information processing > Transcription factors
Transcription factors > Eukaryotic type > Other transcription factors > NAC

This ortholog is NAC domain-containing protein.
KEGG ortholog K28547
Symbol: NAC2, NAC13

[Genes in model organisms]
Arabidopsis thaliana (thale cress): NAC13, NAC016, NAC017, NAC050, NAC052, NAC053, NAC2, NAC082, NAC103
Oryza sativa japonica (Japanese rice): 136356133, 4331187, 4338852, 4346333, 4347449

[References]
De Clercq I et al. The membrane-bound NAC transcription factor ANAC013 functions in mitochondrial retrograde regulation of the oxidative stress response in Arabidopsis. Plant Cell 25:3472-90 (2013) doi:10.1105/tpc.113.117168
Ooka H et al. Comprehensive analysis of NAC family genes in Oryza sativa and Arabidopsis thaliana. DNA Res 10:239-47 (2003) doi:10.1093/dnares/10.6.239
